(aminomethyl)phosphonate degradation in Natronomonas pharaonis
Subsystem of OptFlux repository model iOG654, a genome-scale metabolic model of Natronomonas pharaonis. It holds 1 reaction.
The model file names no subsystems; reactions are grouped by the subsystem or pathway that their identifiers have in BiGG, VMH, KEGG or MetaCyc, so a group may be only a fragment of its pathway.

reaction | equation | compartment | EC | gene rule | PMID
3.6.1.1 | Pyrophosphate + H2O → 2 Orthophosphate | intracellular | - | - | -